RHEA:11040: imidazoleglycerol-phosphate dehydratase (part 3 of 3)

Enzyme classification: EC 4.2.1.19, imidazoleglycerol-phosphate dehydratase
Equation: D-erythro-1-(imidazol-4-yl)glycerol 3-phosphate = 3-(imidazol-4-yl)-2-oxopropyl phosphate + H2O
Left side:
- D-erythro-1-(imidazol-4-yl)glycerol 3-phosphate [D-erythro-1-(imidazol-4-yl)glycerol 3-phosphate(2−)]: CHEBI:58278; formula C6H9N2O6P, charge -2; SMILES O=P([O-])([O-])OC[C@@H](O)[C@@H](O)c1c[nH]cn1
Right side:
- 3-(imidazol-4-yl)-2-oxopropyl phosphate [3-(imidazol-4-yl)-2-oxopropyl phosphate(2−)]: CHEBI:57766; formula C6H7N2O5P, charge -2; SMILES O=C(COP(=O)([O-])[O-])Cc1c[nH]cn1
- H2O [water]: CHEBI:15377; formula H2O, charge 0; SMILES O
Reaction SMILES (left to right): O=P([O-])([O-])OC[C@@H](O)[C@@H](O)C1=CNC=N1>>O=C(COP(=O)([O-])[O-])CC1=CNC=N1.[H]O[H]
Status: approved, chemically balanced.
Gene Ontology function: GO:0004424 imidazoleglycerol-phosphate dehydratase activity
Cross-references: EcoCyc IMIDPHOSDEHYD-RXN; MetaCyc IMIDPHOSDEHYD-RXN; KEGG R03457

- Phytophthora nicotianae (Potato buckeye rot agent) (Phytophthora parasitica): HIS3, Imidazoleglycerol-phosphate dehydratase (P28624)
- Pisum sativum (Garden pea) (Lathyrus oleraceus): HIS3, Imidazoleglycerol-phosphate dehydratase, chloroplastic (Q43072; by similarity)
- Polaromonas naphthalenivorans (strain CJ2): hisB, Imidazoleglycerol-phosphate dehydratase (A1VK39; by sequence model)
- Polaromonas sp. (strain JS666 / ATCC BAA-500): hisB, Imidazoleglycerol-phosphate dehydratase (Q12FD0; by sequence model)
- Polynucleobacter asymbioticus (strain DSM 18221 / CIP 109841 / QLW-P1DMWA-1) (Polynucleobacter necessarius subsp. asymbioticus): hisB, Imidazoleglycerol-phosphate dehydratase (A4SV17; by sequence model)
- Polynucleobacter necessarius subsp. necessarius (strain STIR1): hisB, Imidazoleglycerol-phosphate dehydratase (B1XSV0; by sequence model)
- Prochlorococcus marinus (strain AS9601): hisB, Imidazoleglycerol-phosphate dehydratase (A2BP81; by sequence model)
- Prochlorococcus marinus (strain MIT 9211): hisB, Imidazoleglycerol-phosphate dehydratase (A9BDS9; by sequence model)
- Prochlorococcus marinus (strain MIT 9215): hisB, Imidazoleglycerol-phosphate dehydratase (A8G2U2; by sequence model)
- Prochlorococcus marinus (strain MIT 9301): hisB, Imidazoleglycerol-phosphate dehydratase (A3PB03; by sequence model)
- Prochlorococcus marinus (strain MIT 9303): hisB, Imidazoleglycerol-phosphate dehydratase (A2CCN3; by sequence model)
- Prochlorococcus marinus (strain MIT 9312): hisB, Imidazoleglycerol-phosphate dehydratase (Q31CQ1; by sequence model)
- Prochlorococcus marinus (strain MIT 9313): hisB, Imidazoleglycerol-phosphate dehydratase (Q7V4R6; by sequence model)
- Prochlorococcus marinus (strain MIT 9515): hisB, Imidazoleglycerol-phosphate dehydratase (A2BUR2; by sequence model)
- Prochlorococcus marinus (strain NATL1A): hisB, Imidazoleglycerol-phosphate dehydratase (A2C0B5; by sequence model)
- Prochlorococcus marinus (strain NATL2A): hisB, Imidazoleglycerol-phosphate dehydratase (Q46H93; by sequence model)
- Prochlorococcus marinus (strain SARG / CCMP1375 / SS120): hisB, Imidazoleglycerol-phosphate dehydratase (Q7VDQ5; by sequence model)
- Prochlorococcus marinus subsp. pastoris (strain CCMP1986 / NIES-2087 / MED4): hisB, Imidazoleglycerol-phosphate dehydratase (Q7V314; by sequence model)
- Prosthecochloris aestuarii (strain DSM 271 / SK 413): hisB, Imidazoleglycerol-phosphate dehydratase (B4S729; by sequence model)
- Pseudarthrobacter chlorophenolicus (strain ATCC 700700 / DSM 12829 / CIP 107037 / JCM 12360 / KCTC 9906 / NCIMB 13794 / A6) (Arthrobacter chlorophenolicus): hisB, Imidazoleglycerol-phosphate dehydratase (B8HGA0; by sequence model)
- Pseudoalteromonas atlantica (strain T6c / ATCC BAA-1087): hisB, Histidine biosynthesis bifunctional protein HisB (Q15RU7; by sequence model)
- Pseudomonas aeruginosa (strain ATCC 15692 / DSM 22644 / CIP 104116 / JCM 14847 / LMG 12228 / 1C / PRS 101 / PAO1): hisB, Imidazoleglycerol-phosphate dehydratase (Q9HU41; by sequence model)
- Pseudomonas aeruginosa (strain LESB58): hisB, Imidazoleglycerol-phosphate dehydratase (B7V3N7; by sequence model)
- Pseudomonas aeruginosa (strain UCBPP-PA14): hisB, Imidazoleglycerol-phosphate dehydratase (Q02EM2; by sequence model)
- Pseudomonas entomophila (strain DSM 28517 / CCUG 61470 / CECT 7985 / L48): hisB, Imidazoleglycerol-phosphate dehydratase (Q1I3G4; by sequence model)
- Pseudomonas fluorescens (strain ATCC BAA-477 / NRRL B-23932 / Pf-5): hisB, Imidazoleglycerol-phosphate dehydratase (Q4KJS8; by sequence model)
- Pseudomonas fluorescens (strain Pf0-1): hisB, Imidazoleglycerol-phosphate dehydratase (Q3KJI9; by sequence model)
- Pseudomonas fluorescens (strain SBW25): hisB, Imidazoleglycerol-phosphate dehydratase (C3K6U9; by sequence model)
- Pseudomonas paraeruginosa (strain DSM 24068 / PA7) (Pseudomonas aeruginosa (strain PA7)): hisB, Imidazoleglycerol-phosphate dehydratase (A6VDR3; by sequence model)
- Pseudomonas putida (strain ATCC 47054 / DSM 6125 / CFBP 8728 / NCIMB 11950 / KT2440): hisB, Imidazoleglycerol-phosphate dehydratase (Q88R45; by sequence model)
- Pseudomonas putida (strain ATCC 700007 / DSM 6899 / JCM 31910 / BCRC 17059 / LMG 24140 / F1): hisB, Imidazoleglycerol-phosphate dehydratase (A5VX72; by sequence model)
- Pseudomonas putida (strain GB-1): hisB, Imidazoleglycerol-phosphate dehydratase (B0KI41; by sequence model)
- Pseudomonas putida (strain W619): hisB, Imidazoleglycerol-phosphate dehydratase (B1JED5; by sequence model)
- Pseudomonas savastanoi pv. phaseolicola (strain 1448A / Race 6) (Pseudomonas syringae pv. phaseolicola (strain 1448A / Race 6)): hisB, Imidazoleglycerol-phosphate dehydratase (Q48C77; by sequence model)
- Pseudomonas syringae pv. syringae (strain B728a): hisB, Imidazoleglycerol-phosphate dehydratase (Q4ZLP8; by sequence model)
- Pseudomonas syringae pv. tomato (strain ATCC BAA-871 / DC3000): hisB, Imidazoleglycerol-phosphate dehydratase (Q87UG0; by sequence model)
- Psychrobacter sp. (strain PRwf-1): hisB, Imidazoleglycerol-phosphate dehydratase (A5WBH9; by sequence model)
- Pyricularia oryzae (strain 70-15 / ATCC MYA-4617 / FGSC 8958) (Rice blast fungus) (Magnaporthe oryzae): PTH3, Imidazoleglycerol-phosphate dehydratase (O42621)
- Pyrobaculum aerophilum (strain ATCC 51768 / DSM 7523 / JCM 9630 / CIP 104966 / NBRC 100827 / IM2): hisB, Imidazoleglycerol-phosphate dehydratase (Q8ZY15; by sequence model)
- Pyrobaculum arsenaticum (strain DSM 13514 / JCM 11321 / PZ6): hisB, Imidazoleglycerol-phosphate dehydratase (A4WHB8; by sequence model)
- Pyrobaculum calidifontis (strain DSM 21063 / JCM 11548 / VA1): hisB, Imidazoleglycerol-phosphate dehydratase (A3MSG0; by sequence model)
- Pyrococcus furiosus (strain ATCC 43587 / DSM 3638 / JCM 8422 / Vc1): hisB, Imidazoleglycerol-phosphate dehydratase (P58880; by sequence model)
- Ralstonia nicotianae (strain ATCC BAA-1114 / GMI1000) (Ralstonia solanacearum): hisB, Imidazoleglycerol-phosphate dehydratase (Q8XV81; by sequence model)
- Ralstonia pickettii (strain 12J): hisB, Imidazoleglycerol-phosphate dehydratase (B2UEE9; by sequence model)
- Renibacterium salmoninarum (strain ATCC 33209 / DSM 20767 / JCM 11484 / NBRC 15589 / NCIMB 2235): hisB, Imidazoleglycerol-phosphate dehydratase (A9WQ57; by sequence model)
- Rhizobium etli (strain ATCC 51251 / DSM 11541 / JCM 21823 / NBRC 15573 / CFN 42): hisB, Imidazoleglycerol-phosphate dehydratase (Q2KE56; by sequence model)
- Rhizobium etli (strain CIAT 652): hisB, Imidazoleglycerol-phosphate dehydratase (B3PWI5; by sequence model)
- Rhizobium johnstonii (strain DSM 114642 / LMG 32736 / 3841) (Rhizobium leguminosarum bv. viciae): hisB, Imidazoleglycerol-phosphate dehydratase (Q1MNB6; by sequence model)
- Rhizobium leguminosarum bv. trifolii (strain WSM2304): hisB, Imidazoleglycerol-phosphate dehydratase (B5ZV97; by sequence model)
- Rhizobium meliloti (strain 1021) (Ensifer meliloti) (Sinorhizobium meliloti): hisB, Imidazoleglycerol-phosphate dehydratase (Q92TB0; by sequence model)
- Rhizorhabdus wittichii (strain DSM 6014 / CCUG 31198 / JCM 15750 / NBRC 105917 / EY 4224 / RW1) (Sphingomonas wittichii): hisB, Imidazoleglycerol-phosphate dehydratase (A5V9V7; by sequence model)
- Rhodococcus erythropolis (strain PR4 / NBRC 100887): hisB, Imidazoleglycerol-phosphate dehydratase (C1A0M3; by sequence model)
- Rhodococcus jostii (strain RHA1): hisB, Imidazoleglycerol-phosphate dehydratase (Q0SHY0; by sequence model)
- Rhodococcus opacus (strain B4): hisB, Imidazoleglycerol-phosphate dehydratase (C1ATZ4; by sequence model)
- Rhodopirellula baltica (strain DSM 10527 / NCIMB 13988 / SH1): hisB, Imidazoleglycerol-phosphate dehydratase (Q7UNC2; by sequence model)
- Rhodopseudomonas palustris (strain ATCC BAA-98 / CGA009): hisB, Imidazoleglycerol-phosphate dehydratase (P60887; by sequence model)
- Rhodopseudomonas palustris (strain BisA53): hisB, Imidazoleglycerol-phosphate dehydratase (Q07UQ5; by sequence model)
- Rhodopseudomonas palustris (strain BisB18): hisB, Imidazoleglycerol-phosphate dehydratase (Q21CK7; by sequence model)
- Rhodopseudomonas palustris (strain BisB5): hisB, Imidazoleglycerol-phosphate dehydratase (Q13E36; by sequence model)
- Rhodopseudomonas palustris (strain HaA2): hisB, Imidazoleglycerol-phosphate dehydratase (Q2J344; by sequence model)
- Rhodopseudomonas palustris (strain TIE-1): hisB, Imidazoleglycerol-phosphate dehydratase (B3Q8C2; by sequence model)
- Rhodospirillum rubrum (strain ATCC 11170 / ATH 1.1.1 / DSM 467 / LMG 4362 / NCIMB 8255 / S1): hisB, Imidazoleglycerol-phosphate dehydratase (Q2RNA4; by sequence model)
- Roseiflexus castenholzii (strain DSM 13941 / HLO8): hisB, Imidazoleglycerol-phosphate dehydratase (A7NQZ5; by sequence model)
- Roseiflexus sp. (strain RS-1): hisB, Imidazoleglycerol-phosphate dehydratase (A5USC4; by sequence model)
- Roseobacter denitrificans (strain ATCC 33942 / OCh 114) (Erythrobacter sp. (strain OCh 114)) (Roseobacter denitrificans): hisB, Imidazoleglycerol-phosphate dehydratase (Q162Q6; by sequence model)
- Rubrobacter xylanophilus (strain DSM 9941 / JCM 11954 / NBRC 16129 / PRD-1): hisB, Imidazoleglycerol-phosphate dehydratase (Q1AX09; by sequence model)
- Ruegeria pomeroyi (strain ATCC 700808 / DSM 15171 / DSS-3) (Silicibacter pomeroyi): hisB, Imidazoleglycerol-phosphate dehydratase (Q5LU92; by sequence model)
- Ruegeria sp. (strain TM1040) (Silicibacter sp.): hisB, Imidazoleglycerol-phosphate dehydratase (Q1GF01; by sequence model)
- Ruminiclostridium cellulolyticum (strain ATCC 35319 / DSM 5812 / JCM 6584 / H10) (Clostridium cellulolyticum): hisB, Imidazoleglycerol-phosphate dehydratase (B8I5V2; by sequence model)
- Saccharolobus islandicus (strain L.S.2.15 / Lassen #1) (Sulfolobus islandicus): hisB, Imidazoleglycerol-phosphate dehydratase (C3MQI6; by sequence model)
- Saccharolobus islandicus (strain M.14.25 / Kamchatka #1) (Sulfolobus islandicus): hisB, Imidazoleglycerol-phosphate dehydratase (C3MW64; by sequence model)
- Saccharolobus islandicus (strain M.16.27) (Sulfolobus islandicus): hisB, Imidazoleglycerol-phosphate dehydratase (C3N6A7; by sequence model)
- Saccharolobus islandicus (strain M.16.4 / Kamchatka #3) (Sulfolobus islandicus): hisB, Imidazoleglycerol-phosphate dehydratase (C4KHS1; by sequence model)
- Saccharolobus islandicus (strain Y.G.57.14 / Yellowstone #1) (Sulfolobus islandicus): hisB, Imidazoleglycerol-phosphate dehydratase (C3NER4; by sequence model)
- Saccharolobus islandicus (strain Y.N.15.51 / Yellowstone #2) (Sulfolobus islandicus): hisB, Imidazoleglycerol-phosphate dehydratase (C3NGY0; by sequence model)
- Saccharolobus solfataricus (strain ATCC 35092 / DSM 1617 / JCM 11322 / P2) (Sulfolobus solfataricus): hisB, Imidazoleglycerol-phosphate dehydratase (O33773)
- Saccharomyces cerevisiae (strain ATCC 204508 / S288c) (Baker's yeast): HIS3, Imidazoleglycerol-phosphate dehydratase (P06633; by similarity)
- Saccharophagus degradans (strain 2-40 / ATCC 43961 / DSM 17024): hisB, Imidazoleglycerol-phosphate dehydratase (Q21NH8; by sequence model)
- Saccharopolyspora erythraea (strain ATCC 11635 / DSM 40517 / JCM 4748 / NBRC 13426 / NCIMB 8594 / NRRL 2338): hisB, Imidazoleglycerol-phosphate dehydratase (A4FLN6; by sequence model)
- Salinibacter ruber (strain DSM 13855 / M31): hisB, Imidazoleglycerol-phosphate dehydratase (Q2S2A1; by sequence model)
- Salinispora arenicola (strain CNS-205): hisB, Imidazoleglycerol-phosphate dehydratase (A8LX62; by sequence model)
- Salinispora tropica (strain ATCC BAA-916 / DSM 44818 / JCM 13857 / NBRC 105044 / CNB-440): hisB, Imidazoleglycerol-phosphate dehydratase (A4X9Q4; by sequence model)
- Salmonella paratyphi A (strain ATCC 9150 / SARB42): hisB, Histidine biosynthesis bifunctional protein HisB (Q5PDP5; by sequence model)
- Salmonella typhi: hisB, Histidine biosynthesis bifunctional protein HisB (Q8Z5J8; by sequence model)
- Salmonella typhimurium (strain LT2 / SGSC1412 / ATCC 700720): hisB, Histidine biosynthesis bifunctional protein HisB (P10368; by sequence model)
- Scheffersomyces stipitis (strain ATCC 58785 / CBS 6054 / NBRC 10063 / NRRL Y-11545) (Yeast) (Pichia stipitis): HIS3, Imidazoleglycerol-phosphate dehydratase (Q9C1D4)
- Schizosaccharomyces pombe (strain 972 / ATCC 24843) (Fission yeast): his5, Imidazoleglycerol-phosphate dehydratase (P40374)
- Shewanella oneidensis (strain ATCC 700550 / JCM 31522 / CIP 106686 / LMG 19005 / NCIMB 14063 / MR-1): hisB, Histidine biosynthesis bifunctional protein HisB (Q8EFB3; by sequence model)
- Shigella flexneri: hisB, Histidine biosynthesis bifunctional protein HisB (Q83R05; by sequence model)
- Shouchella clausii (strain KSM-K16) (Alkalihalobacillus clausii): hisB, Imidazoleglycerol-phosphate dehydratase (Q5WDH9; by sequence model)
- Sinorhizobium fredii (strain NBRC 101917 / NGR234): hisB, Imidazoleglycerol-phosphate dehydratase (C3MBC5; by sequence model)
- Sinorhizobium medicae (strain WSM419) (Ensifer medicae): hisB, Imidazoleglycerol-phosphate dehydratase (A6UEK7; by sequence model)
- Sodalis glossinidius (strain morsitans): hisB, Histidine biosynthesis bifunctional protein HisB (Q2NTX3; by sequence model)
- Solibacter usitatus (strain Ellin6076): hisB, Imidazoleglycerol-phosphate dehydratase (Q01ZU4; by sequence model)
- Solidesulfovibrio magneticus (strain ATCC 700980 / DSM 13731 / RS-1) (Desulfovibrio magneticus): hisB, Imidazoleglycerol-phosphate dehydratase (C4XSN6; by sequence model)
- Sphingopyxis alaskensis (strain DSM 13593 / LMG 18877 / RB2256) (Sphingomonas alaskensis): hisB, Imidazoleglycerol-phosphate dehydratase (Q1GNC0; by sequence model)
- Spirosoma linguale (strain ATCC 33905 / DSM 74 / LMG 10896 / Claus 1): hisB, Histidine biosynthesis bifunctional protein HisB (D2QPE6; by sequence model)
- Staphylococcus aureus (strain COL): hisB, Imidazoleglycerol-phosphate dehydratase (Q5HCM1; by sequence model)
- Staphylococcus aureus (strain JH1): hisB, Imidazoleglycerol-phosphate dehydratase (A6U561; by sequence model)
- Staphylococcus aureus (strain JH9): hisB, Imidazoleglycerol-phosphate dehydratase (A5IWA3; by sequence model)
- Staphylococcus aureus (strain MRSA252): hisB, Imidazoleglycerol-phosphate dehydratase (Q6GDC8; by sequence model)
- Staphylococcus aureus (strain MSSA476): hisB, Imidazoleglycerol-phosphate dehydratase (Q6G5Z9; by sequence model)
- Staphylococcus aureus (strain MW2): hisB, Imidazoleglycerol-phosphate dehydratase (P64374; by sequence model)
- Staphylococcus aureus (strain Mu3 / ATCC 700698): hisB, Imidazoleglycerol-phosphate dehydratase (A7X766; by sequence model)
- Staphylococcus aureus (strain Mu50 / ATCC 700699): hisB, Imidazoleglycerol-phosphate dehydratase (P64372; by sequence model)
- Staphylococcus aureus (strain N315): hisB, Imidazoleglycerol-phosphate dehydratase (P64373; by sequence model)
- Staphylococcus aureus (strain NCTC 8325 / PS 47): hisB, Imidazoleglycerol-phosphate dehydratase (Q2FUU0; by sequence model)
- Staphylococcus aureus (strain Newman): hisB, Imidazoleglycerol-phosphate dehydratase (A6QKG4; by sequence model)
- Staphylococcus aureus (strain USA300 / TCH1516): hisB, Imidazoleglycerol-phosphate dehydratase (A8Z5H6; by sequence model)
- Staphylococcus aureus (strain USA300): hisB, Imidazoleglycerol-phosphate dehydratase (Q2FDI5; by sequence model)
- Staphylococcus aureus (strain bovine RF122 / ET3-1): hisB, Imidazoleglycerol-phosphate dehydratase (Q2YZ91; by sequence model)
- Staphylococcus carnosus (strain TM300): hisB, Imidazoleglycerol-phosphate dehydratase (B9DQ86; by sequence model)
- Staphylococcus epidermidis (strain ATCC 12228 / FDA PCI 1200): hisB, Imidazoleglycerol-phosphate dehydratase (Q8CQ94; by sequence model)
- Staphylococcus epidermidis (strain ATCC 35984 / DSM 28319 / BCRC 17069 / CCUG 31568 / BM 3577 / RP62A): hisB, Imidazoleglycerol-phosphate dehydratase (Q5HKN9; by sequence model)
- Staphylococcus saprophyticus subsp. saprophyticus (strain ATCC 15305 / DSM 20229 / NCIMB 8711 / NCTC 7292 / S-41): hisB, Imidazoleglycerol-phosphate dehydratase (Q4A046; by sequence model)
- Stenotrophomonas maltophilia (strain K279a): hisB, Histidine biosynthesis bifunctional protein HisB (B2FPM1; by sequence model)
- Stenotrophomonas maltophilia (strain R551-3): hisB, Histidine biosynthesis bifunctional protein HisB (B4STN9; by sequence model)
- Streptococcus gordonii (strain Challis / ATCC 35105 / BCRC 15272 / CH1 / DL1 / V288): hisB, Imidazoleglycerol-phosphate dehydratase (A8AY27; by sequence model)
- Streptococcus mutans serotype c (strain ATCC 700610 / UA159): hisB, Imidazoleglycerol-phosphate dehydratase (Q8DTQ9; by sequence model)
- Streptococcus sanguinis (strain SK36): hisB, Imidazoleglycerol-phosphate dehydratase (A3CNT3; by sequence model)
- Streptococcus thermophilus (strain ATCC BAA-491 / LMD-9): hisB, Imidazoleglycerol-phosphate dehydratase (Q03K79; by sequence model)
- Streptomyces avermitilis (strain ATCC 31267 / DSM 46492 / JCM 5070 / NBRC 14893 / NCIMB 12804 / NRRL 8165 / MA-4680): hisB, Imidazoleglycerol-phosphate dehydratase (Q82AA4; by sequence model)
- Streptomyces coelicolor (strain ATCC BAA-471 / A3(2) / M145): hisB, Imidazoleglycerol-phosphate dehydratase (P16247)
- Streptomyces griseus subsp. griseus (strain JCM 4626 / CBS 651.72 / NBRC 13350 / KCC S-0626 / ISP 5235): hisB, Imidazoleglycerol-phosphate dehydratase (B1W0M1; by sequence model)
- Stutzerimonas stutzeri (strain A1501) (Pseudomonas stutzeri): hisB, Imidazoleglycerol-phosphate dehydratase (A4VRW2; by sequence model)
- Sulfolobus acidocaldarius (strain ATCC 33909 / DSM 639 / JCM 8929 / NBRC 15157 / NCIMB 11770): hisB, Imidazoleglycerol-phosphate dehydratase (Q4J8J1; by sequence model)
- Sulfurimonas denitrificans (strain ATCC 33889 / DSM 1251) (Thiomicrospira denitrificans (strain ATCC 33889 / DSM 1251)): hisB, Imidazoleglycerol-phosphate dehydratase (Q30RM3; by sequence model)
- Sulfurisphaera tokodaii (strain DSM 16993 / JCM 10545 / NBRC 100140 / 7) (Sulfolobus tokodaii): hisB, Imidazoleglycerol-phosphate dehydratase (Q970Z1; by sequence model)
- Sulfurovum sp. (strain NBC37-1): hisB, Imidazoleglycerol-phosphate dehydratase (A6Q9M2; by sequence model)
- Symbiobacterium thermophilum (strain DSM 24528 / JCM 14929 / IAM 14863 / T): hisB, Imidazoleglycerol-phosphate dehydratase (Q67KH7; by sequence model)
- Synechococcus elongatus (strain ATCC 33912 / PCC 7942 / FACHB-805) (Anacystis nidulans R2): hisB, Imidazoleglycerol-phosphate dehydratase (Q31S12; by sequence model)
- Synechococcus sp. (strain ATCC 27144 / PCC 6301 / SAUG 1402/1) (Anacystis nidulans): hisB, Imidazoleglycerol-phosphate dehydratase (Q5N2A1; by sequence model)
- Synechococcus sp. (strain CC9311): hisB, Imidazoleglycerol-phosphate dehydratase (Q0IDH6; by sequence model)
- Synechococcus sp. (strain CC9605): hisB, Imidazoleglycerol-phosphate dehydratase (Q3AN36; by sequence model)
- Synechococcus sp. (strain CC9902): hisB, Imidazoleglycerol-phosphate dehydratase (Q3B0A6; by sequence model)
- Synechococcus sp. (strain JA-2-3B'a(2-13)) (Cyanobacteria bacterium Yellowstone B-Prime): hisB, Imidazoleglycerol-phosphate dehydratase (Q2JNK3; by sequence model)
- Synechococcus sp. (strain JA-3-3Ab) (Cyanobacteria bacterium Yellowstone A-Prime): hisB, Imidazoleglycerol-phosphate dehydratase (Q2JRL0; by sequence model)
- Synechococcus sp. (strain RCC307): hisB, Imidazoleglycerol-phosphate dehydratase (A5GWD4; by sequence model)
- Synechococcus sp. (strain WH7803): hisB, Imidazoleglycerol-phosphate dehydratase (A5GID0; by sequence model)
- Synechocystis sp. (strain ATCC 27184 / PCC 6803 / Kazusa): hisB, Imidazoleglycerol-phosphate dehydratase (P48054; by sequence model)
- Syntrophobacter fumaroxidans (strain DSM 10017 / MPOB): hisB, Imidazoleglycerol-phosphate dehydratase (A0LQG8; by sequence model)
- Syntrophomonas wolfei subsp. wolfei (strain DSM 2245B / Goettingen): hisB, Imidazoleglycerol-phosphate dehydratase (Q0AW39; by sequence model)
- Syntrophotalea carbinolica (strain DSM 2380 / NBRC 103641 / GraBd1) (Pelobacter carbinolicus): hisB, Imidazoleglycerol-phosphate dehydratase (Q3A134; by sequence model)
- Syntrophus aciditrophicus (strain SB): hisB, Imidazoleglycerol-phosphate dehydratase (Q2LVF5; by sequence model)
- Teredinibacter turnerae (strain ATCC 39867 / T7901): hisB, Imidazoleglycerol-phosphate dehydratase (C5BMF2; by sequence model)
- Thermoanaerobacter pseudethanolicus (strain ATCC 33223 / 39E) (Clostridium thermohydrosulfuricum): hisB, Imidazoleglycerol-phosphate dehydratase (B0K736; by sequence model)
- Thermoanaerobacter sp. (strain X514): hisB, Imidazoleglycerol-phosphate dehydratase (B0K626; by sequence model)
- Thermobifida fusca (strain YX): hisB, Imidazoleglycerol-phosphate dehydratase (Q47QS7; by sequence model)
- Thermodesulfovibrio yellowstonii (strain ATCC 51303 / DSM 11347 / YP87): hisB, Imidazoleglycerol-phosphate dehydratase (B5YKN8; by sequence model)
- Thermosynechococcus vestitus (strain NIES-2133 / IAM M-273 / BP-1): hisB, Imidazoleglycerol-phosphate dehydratase (Q8DMI3; by sequence model)
- Thermotoga maritima (strain ATCC 43589 / DSM 3109 / JCM 10099 / NBRC 100826 / MSB8): hisB, Imidazoleglycerol-phosphate dehydratase (Q9X0C9; by sequence model)
- Thermotoga neapolitana (strain ATCC 49049 / DSM 4359 / NBRC 107923 / NS-E): hisB, Imidazoleglycerol-phosphate dehydratase (B9K9S0; by sequence model)
- Thermotoga petrophila (strain ATCC BAA-488 / DSM 13995 / JCM 10881 / RKU-1): hisB, Imidazoleglycerol-phosphate dehydratase (A5INE3; by sequence model)
- Thermotoga sp. (strain RQ2): hisB, Imidazoleglycerol-phosphate dehydratase (B1L870; by sequence model)
- Thermus thermophilus (strain ATCC 27634 / DSM 579 / HB8): hisB, Imidazoleglycerol-phosphate dehydratase (Q5SL64; by sequence model)
- Thermus thermophilus (strain ATCC BAA-163 / DSM 7039 / HB27): hisB, Imidazoleglycerol-phosphate dehydratase (P61661; by sequence model)
- Thioalkalivibrio sulfidiphilus (strain HL-EbGR7): hisB, Imidazoleglycerol-phosphate dehydratase (B8GU29; by sequence model)
- Thiobacillus denitrificans (strain ATCC 25259 / T1): hisB, Imidazoleglycerol-phosphate dehydratase (Q3SEU5; by sequence model)
- Torulaspora delbrueckii (Yeast) (Candida colliculosa): HIS3, Imidazoleglycerol-phosphate dehydratase (Q6XD66)
- Trichlorobacter lovleyi (strain ATCC BAA-1151 / DSM 17278 / SZ) (Geobacter lovleyi): hisB, Imidazoleglycerol-phosphate dehydratase (B3E4Y5; by sequence model)
- Trichoderma harzianum (Hypocrea lixii): his3, Imidazoleglycerol-phosphate dehydratase (P34041)
- Trichodesmium erythraeum (strain IMS101): hisB, Imidazoleglycerol-phosphate dehydratase (Q93DQ9; by sequence model)
- Triticum aestivum (Wheat): CAMPLR22A2D_LOCUS4590, Imidazoleglycerol-phosphate dehydratase 1, chloroplastic (P34048; by similarity); Imidazoleglycerol-phosphate dehydratase 3, chloroplastic (W5AWH5; by similarity); Imidazoleglycerol-phosphate dehydratase 2, chloroplastic (W5BGD1; by similarity)
- Verminephrobacter eiseniae (strain EF01-2): hisB, Imidazoleglycerol-phosphate dehydratase (A1WR21; by sequence model)
- Vesicomyosocius okutanii subsp. Calyptogena okutanii (strain HA): hisB, Imidazoleglycerol-phosphate dehydratase (A5CVR1; by sequence model)
- Vibrio cholerae serotype O1 (strain ATCC 39315 / El Tor Inaba N16961): hisB, Histidine biosynthesis bifunctional protein HisB (Q9KSX1; by sequence model)
- Vibrio parahaemolyticus serotype O3:K6 (strain RIMD 2210633): hisB, Histidine biosynthesis bifunctional protein HisB (Q87QK9; by sequence model)
- Vibrio vulnificus (strain CMCP6): hisB, Histidine biosynthesis bifunctional protein HisB (Q8D8Q2; by sequence model)
- Vibrio vulnificus (strain YJ016): hisB, Histidine biosynthesis bifunctional protein HisB (Q7MLS4; by sequence model)
- Williopsis jadinii (Torula yeast) (Cyberlindnera jadinii): HIS3, Imidazoleglycerol-phosphate dehydratase (O94126)
- Wolinella succinogenes (strain ATCC 29543 / DSM 1740 / CCUG 13145 / JCM 31913 / LMG 7466 / NCTC 11488 / FDC 602W) (Vibrio succinogenes): hisB, Imidazoleglycerol-phosphate dehydratase (Q7M7V2; by sequence model)
- Xanthobacter versatilis: hisB, Imidazoleglycerol-phosphate dehydratase (A7IHP3; by sequence model)
- Xanthomonas campestris pv. campestris (strain 8004): hisB, Histidine biosynthesis bifunctional protein HisB (Q4UU42; by sequence model)
- Xanthomonas campestris pv. campestris (strain ATCC 33913 / DSM 3586 / NCPPB 528 / LMG 568 / P 25): hisB, Histidine biosynthesis bifunctional protein HisB (P58882; by sequence model)
- Xanthomonas campestris pv. campestris (strain B100): hisB, Histidine biosynthesis bifunctional protein HisB (B0RSL6; by sequence model)
- Xanthomonas citri pv. citri (strain 306): hisB, Histidine biosynthesis bifunctional protein HisB (P58881; by sequence model)
- Xanthomonas euvesicatoria pv. vesicatoria (strain 85-10) (Xanthomonas campestris pv. vesicatoria): hisB, Histidine biosynthesis bifunctional protein HisB (Q3BUF5; by sequence model)
- Xanthomonas oryzae pv. oryzae (strain KACC10331 / KXO85): hisB, Histidine biosynthesis bifunctional protein HisB (Q5H0K9; by sequence model)
- Xanthomonas oryzae pv. oryzae (strain MAFF 311018): hisB, Histidine biosynthesis bifunctional protein HisB (Q2P3K1; by sequence model)
- Xanthomonas oryzae pv. oryzae (strain PXO99A): hisB, Histidine biosynthesis bifunctional protein HisB (B2SKN6; by sequence model)
- Xylella fastidiosa (strain 9a5c): hisB, Histidine biosynthesis bifunctional protein HisB (Q9PBC7; by sequence model)
- Xylella fastidiosa (strain M12): hisB, Histidine biosynthesis bifunctional protein HisB (B0U3B1; by sequence model)
- Xylella fastidiosa (strain M23): hisB, Histidine biosynthesis bifunctional protein HisB (B2I5X9; by sequence model)
- Xylella fastidiosa (strain Temecula1 / ATCC 700964): hisB, Histidine biosynthesis bifunctional protein HisB (Q87C31; by sequence model)
- Yersinia pestis: hisB, Histidine biosynthesis bifunctional protein HisB (Q8ZFX7; by sequence model)
- Yersinia pseudotuberculosis serotype I (strain IP32953): hisB, Histidine biosynthesis bifunctional protein HisB (Q66C51; by sequence model)
- Zygosaccharomyces bailii: HIS3, Imidazoleglycerol-phosphate dehydratase (Q96UK2)
- Zygosaccharomyces rouxii (Yeast) (Saccharomyces rouxii): HIS3, Imidazoleglycerol-phosphate dehydratase (Q9UVE1)
- Zymomonas mobilis subsp. mobilis (strain ATCC 31821 / ZM4 / CP4): hisB, Imidazoleglycerol-phosphate dehydratase (Q5NMD3; by sequence model)

Literature: PMID:8066131, PMID:26095028, PMID:13475302, PMID:8045413, PMID:21321225, PMID:16966333
